Organism: Mus musculus

Receptors in cell-cell communication lists:
- Glra1 (Glycine receptor subunit alpha-1): listed by NeuronChatDB; Neurotransmitter
- Glra2 (Glycine receptor subunit alpha-2): listed by NeuronChatDB; Neurotransmitter
- Glra3 (Glycine receptor subunit alpha-3): listed by NeuronChatDB; Neurotransmitter
- Glra4 (Glycine receptor subunit alpha-4): listed by NeuronChatDB; Neurotransmitter
- Glrb (Glycine receptor subunit beta): listed by NeuronChatDB; Neurotransmitter
- Slc6a5 (Sodium- and chloride-dependent glycine transporter 2): listed by NeuronChatDB; Neurotransmitter
- Slc6a9 (Sodium- and chloride-dependent glycine transporter 1): listed by NeuronChatDB; Neurotransmitter

Ligand: Gly (made or released through Shmt1+Shmt2+Slc32a1)